A drug group

Class
- Cardiovascular agent
- DG01653  Antiarrhythmics
- DG01652  Class I antiarrhythmic agent
- DG01650  Class Ic antiarrhythmic agent
- Metabolizing enzyme substrate
- DG01644  CYP2D6 substrate

This drug group is Encainide.
KEGG drug group DG00203

Members
- D07894  Encainide (INN)
- D03991  Encainide hydrochloride (USAN)

Comment
- ATC code: C01BC08
